NCOR1 (nuclear receptor corepressor 1)
Signalling relations curated in SPIKE. Organism: Homo sapiens.

- Member of: NCOR-HDAC3 (complex)
- Upstream: SIRT1 activates (+) the regulation of PPARG by NCOR1 by deacetylation, acting on NCOR1 [Picard 2004, PMID 15175761]
- Downstream: NCOR1 inhibits (-) PPARG by transcription regulation [Picard 2004, PMID 15175761]
- Downstream: NCOR1 inhibits (-) RBPJ by physical interaction [van der Vos 2008, PMID 18391971]
- Downstream: NCOR1 activates (+) HDAC3 by physical interaction [Karagianni 2007, PMID 17694085]
- Downstream: NCOR1 regulates (effect not stated) HTT. Extracted automatically from Kegg XML filespath:hsa05040
- Interacts with: ESR1 (IP) [PMID 16713569]; HEY2 (IP) [PMID 11486045, 16713569]; ZBTB16 (IP) [PMID 9531570, 16713569]; ZBTB33 (IP) [PMID 16713569]; RBPJ [PMID 9694793]; DHX30 (IP) [PMID 17255935]; RBBP7 (IP) [PMID 17255935]; RARG [PMID 9531570, 10336495]; RARA (IP) [PMID 16713569]; RARB [PMID 9531570, 10336495]; SIN3A (IP) [PMID 16713569]; PTMA (IP) [PMID 16713569]; PML (IP) [PMID 16713569]; ZMYND11 (IP) [PMID 10734313, 16713569]; PPARG [PMID 9121466]; PPARA (IP) [PMID 16713569]; SPEN (IP) [PMID 16713569]; SAP30 (IP) [PMID 16713569]; AR (IP) [PMID 16713569]; HDAC3 (IP) [PMID 11013263, 16713569]; BAG1 (IP) [PMID 19595997]; NR2E3 (IP) [PMID 17255935]; NR1D2 (IP) [PMID 16713569]; NCOR2 [PMID 11013263]; NR1D1 (IP) [PMID 16713569]
- Interacts with: TRIM28 [PMID 11013263]; ATXN1 (IP) [PMID 16713569]; DNAAF4 (Y2H) [PMID 14667819]; NCOA3 (IP) [PMID 16713569]; PDCD2 (IP) [PMID 16713569]; MECP2 (IP) [PMID 16713569]; CBFA2T2 (IP) [PMID 16713569]; PHB1 (IP) [PMID 16713569]; TBL1X (IP) [PMID 16713569]; HESX1 (IP) [PMID 16713569]; BCL6 (IP) [PMID 16713569]; SKI (Y2H) [PMID 17145710]; SKIL (IP) [PMID 15231748, 16713569]; DACH1 (Y2H) [PMID 14525983, 17145710]; HDAC4 (IP) [PMID 16713569]; HDAC7 (IP) [PMID 12590135]; CHD1 (IP) [PMID 16713569]; RUNX1T1 (IP) [PMID 12874834, 16713569]; HDAC9 (IP) [PMID 16713569]; NR3C1 (IP) [PMID 16713569]; HTT (IP) [PMID 16713569]; NR6A1 (IP) [PMID 16713569]; SIRT1 (IP) [PMID 16713569]; NELFE (IP) [PMID 14667819, 16713569]; HDAC5 (IP) [PMID 16713569]